tetrabromobisphenol A
Gallus gallus, Comparative Toxicogenomics Database, MeSH C020806

Tetrabromobisphenol A results in decreased expression of mRNA:
- HSD3B1, IL16, MT4 (PMID 25470364)

Tetrabromobisphenol A results in increased expression of mRNA:
- CYP1A1 (PMID 25470364)

Effects on cell and tissue processes:
- tetrabromobisphenol A results in decreased cell population proliferation, in Embryonic Structures, Hepatocytes, Cells, Cultured (PMID 25470364)
